Renin-angiotensin pathway
COVID-19 Disease Map. Organism: Homo sapiens.

Authors: Corinna Montrone, Helmholtz Zentrum München / Institute of Experimental Genetics, Germany Gisela Fobo, Helmholtz Zentrum München / Institute of Experimental Genetics, Germany Andreas Ruepp, Helmholtz Zentrum München / Institute of Experimental Genetics, Germany Enrico Glaab, Luxembourg Centre for Systems Biomedicine (LCSB), Luxembourg Description: The role of the interaction between the SARS-CoV-2 Spike protein and the renin-angiotensin pathway, in particular human ACE2 in pulmonary blood pressure regulation

Interactions:
- (synthesis) => angiotensin II [extracellular region] (stimulated by SARS-CoV-2 infection [extracellular region]; PMID 32048163)
- angiotensin II [extracellular region] => angiotensin 1-7 [extracellular region] (stimulated by ACE2 [extracellular region]; PMID 28512108)
- (synthesis) => ACE2 [cell] (inhibited by SARS-CoV-2 infection [extracellular region]; PMID 32408336)
- angiotensin I [cell] => angiotensin 1-9 [cell] (catalysed by ACE2 [cell]; PMID 10969042)
- angiotensin II [cell] => angiotensin 1-7 [cell] (catalysed by ACE2 [cell], PRCP [lysosome]; PMID 23392115, 22536270)
- angiotensin A [cell] => alamandine [cell] (catalysed by ACE2 [cell]; PMID 23446738)
- ACE2 [cell] => ACE2 [extracellular region] (catalysed by ADAM17 [cell]; stimulated by AGTR1 {active} [cell]; PMID 24227843, 32333398, 28512108)
- ACE2 [cell] => ACE2 {active} [cell] (stimulated by sex, male [extracellular region]; PMID 26171856, 26010093)
- AGTR1 [cell] + ACE2 [cell] => ACE2:AGTR1 [cell] (association; inhibited by angiotensin II [cell]; PMID 25225202)
- ACE2 [cell] + S [extracellular region] => ACE2:S [cell] (association; PMID 32275855)
- ACE2 [cell] => ACE2 {active} [cell] (stimulated by aging [extracellular region], hypertension [extracellular region]; PMID 28174624, 27965422)
- angiotensin 1-9 [cell] => angiotensin 1-7 [cell] (catalysed by ACE {active} [cell], MME [cell]; PMID 15283675)
- AGTR2 [cell] => AGTR2 {active} [cell] (stimulated by angiotensin 1-9 [cell]; PMID 30048754)
- angiotensin 1-7 [cell] => angiotensin 1-5 [cell] (catalysed by ACE {active} [cell]; PMID 10969042)
- angiotensin 1-7 [cell] => alamandine [cell] (PMID 23446738)
- AGTR1 [cell] => AGTR1 {active} [cell] (inhibited by angiotensin 1-7 [cell]; PMID 29928987)
- AGTR2 [cell] => AGTR2 {active} [cell] (stimulated by angiotensin 1-7 [cell]; PMID 15767466, 32333398)
- MAS1 [cell] => MAS1 {active} [cell] (stimulated by angiotensin 1-7 [cell]; PMID 27217404, 29351514)
- MRGPRD [cell] => MRGPRD {active} [cell] (stimulated by angiotensin 1-7 [cell]; PMID 27217404)
- angiotensin 1-7 [cell] => angiotensin 3-7 [cell] (PMID 30934934)
- MAS1 [cell] => MAS1 {active} [cell] (stimulated by angiotensin 1-5 [cell]; PMID 27660028)
- MAS1 {active} [cell] inhibits inflammatory response [extracellular region] (PMID 30918468)
- MAS1 {active} [cell] inhibits vasoconstriction [extracellular region] (PMID 12829792)
- MAS1 {active} [cell] inhibits fibrosis [extracellular region] (PMID 20581171)
- MAS1 {active} [cell] inhibits oxidative stress [extracellular region] (PMID 20581171)
- MAS1 {active} [cell] inhibits thrombosis [extracellular region] (PMID 18026570)
- MRGPRD [cell] => MRGPRD {active} [cell] (stimulated by alamandine [cell]; PMID 23446738)
- MRGPRD {active} [cell] inhibits inflammatory response [extracellular region] (PMID 30918468)
- MRGPRD {active} [cell] inhibits vasoconstriction [extracellular region] (PMID 23446738)
- AGTR1 {active} [cell] + MAS1 [cell] => MAS1:AGTR1 {active} [cell] (association; PMID 15809376)
- AGTR1 {active} [cell] triggers thrombosis [extracellular region] (PMID 23884911)
- AGTR1 {active} [cell] triggers inflammatory response [extracellular region] (PMID 30404071)
- AGTR1 {active} [cell] triggers fibrosis [extracellular region] (PMID 12754187)
- AGTR1 {active} [cell] triggers vasoconstriction [extracellular region] (PMID 30404071)
- AGTR1 {active} [cell] triggers oxidative stress [extracellular region] (PMID 30404071, 25666589)
- AGTR1 {active} [cell] inhibits cognition [extracellular region] (PMID 25124854, 32127770)
- (synthesis) => aldosterone [cell] (stimulated by AGTR1 {active} [cell]; PMID 1338730)
- AGTR1 {active} [cell] triggers pulmonary edema [extracellular region] (PMID 16007097)
- AGTR1 {active} [cell] triggers platelet aggregation [extracellular region] (PMID 19834109)
- AGTR1 [cell] => AGTR1 {active} [cell] (inhibited by MAS1:AGTR1 {active} [cell]; stimulated by angiotensin II [cell]; PMID 15809376)
- ACE [cell] => ACE {active} [cell] (stimulated by aldosterone [cell]; PMID 31165585)
- (synthesis) => MAS1 [cell] (inhibited by aldosterone [cell]; PMID 31165585)
- MAS1 [cell] => MAS1 {active} [cell] (stimulated by AR234960 [extracellular region]; PMID 29287092)
- AGTR2 {active} [cell] inhibits vasoconstriction [extracellular region] (PMID 30404071)
- AGTR2 {active} [cell] inhibits fibrosis [extracellular region] (PMID 24463937)
- LNPEP [cell] => LNPEP {active} [cell] (stimulated by angiotensin 3-7 [cell]; PMID 30934934)
- LNPEP {active} [cell] inhibits inflammatory response [extracellular region] (PMID 27038740)
- LNPEP {active} [cell] inhibits vasoconstriction [extracellular region] (PMID 9493859)
- LNPEP {active} [cell] inhibits neurodegeneration [extracellular region] (PMID 32127770)
- LNPEP {active} [cell] triggers cognition [extracellular region] (PMID 10234025, 30934934)
- ACE2:S [cell] triggers viral replication cycle [cell] (PMID 32275855)
- ACE [cell] => ACE {active} [cell] (inhibited by aging [extracellular region], sex, male [extracellular region]; PMID 28174624, 23547034)
- ENPEP [cell] => ENPEP {active} [cell] (inhibited by sex, male [extracellular region]; PMID 28174624)
- MME [cell] => MME {active} [cell] (stimulated by sex, male [extracellular region]; PMID 28174624)
- angiotensin II [cell] => angiotensin III [cell] (catalysed by ENPEP {active} [cell]; PMID 8876246)
- angiotensin III [cell] => angiotensin IV [cell] (catalysed by ANPEP [cell]; PMID 8876246)
- AGTR1 [cell] => AGTR1 {active} [cell] (stimulated by angiotensin II [cell], angiotensin IV [cell], angiotensin A [cell]; PMID 26497614, 17630322, 32333398, 17138938)
- LNPEP [cell] => LNPEP {active} [cell] (stimulated by angiotensin IV [cell]; PMID 11707427)
- angiotensin IV [cell] => angiotensin 3-7 [cell] (PMID 30934934)
- (synthesis) => angiotensin II [cell] (stimulated by S [extracellular region]; PMID 16007097, 19375596)
- S [extracellular region] => ACE2:S [cell] (several steps; inhibited by Camostat mesilate [extracellular region]; stimulated by TMPRSS2 [cell]; PMID 32142651)
- ACE2 gene [nucleus] => ACE2 [cell] (several steps; modulated by estradiol [cell]; inhibited by S [extracellular region]; stimulated by calcitriol [cell]; PMID 32432918, 19864379, 26562171, 28944831)
- angiotensin II [cell] => angiotensin A [cell] (PMID 17138938)
- AGTR2 [cell] => AGTR2 {active} [cell] (stimulated by angiotensin II [cell], angiotensin A [cell]; PMID 17630322, 17138938, 32333398, 26497614)
- angiotensin II [cell] => angiotensin 3-7 [cell] (PMID 30934934)
- ACE2 gene [nucleus] => ACE2 [cell] (several steps; stimulated by aging [extracellular region]; PMID 32432657)
- ACE2 gene [nucleus] => ACE2 [cell] (several steps; inhibited by hypertension [extracellular region], Diabetes mellitus, type II [extracellular region]; PMID 18403595, 19034303)
- ACE [cell] => ACE {active} [cell] (stimulated by hypertension [extracellular region]; PMID 18403595)
- AGT gene [nucleus] => AGT [extracellular region] (several steps; stimulated by ethynylestradiol [extracellular region]; PMID 8351287)
- AGT [extracellular region] => angiotensin I [cell] (catalysed by REN [extracellular region]; PMID 10585461)
- AGT [extracellular region] => angiotensin I [cell] (catalysed by CTSD [lysosome], CTSG [lysosome]; PMID 6172448, 30934934)
- angiotensin I [cell] => angiotensin II [cell] (catalysed by ACE [cell]; PMID 10969042)
- angiotensin I [cell] => angiotensin 1-7 [cell] (catalysed by MME [cell]; PMID 15283675, 23463883)
- angiotensin I [cell] => angiotensin II [cell] (catalysed by CMA1 [cell]; PMID 2266130)
- angiotensin I [cell] => angiotensin II [cell] (catalysed by KLK1 [cell]; PMID 6555043)
- angiotensin I [cell] => angiotensin 1-7 [cell] (catalysed by THOP1 [cell]; PMID 24041943)
- angiotensin I [cell] => angiotensin 1-7 [cell] (catalysed by PREP [cell]; PMID 1310484)
- TMPRSS2 gene [nucleus] => TMPRSS2 [cell] (several steps; stimulated by androgen [cell]; PMID 10485450)
- REN gene [nucleus] => REN [cell] (several steps; inhibited by calcitriol [cell]; PMID 12122115)
- ACE gene [nucleus] => ACE [cell] (several steps; stimulated by estradiol [cell]; inhibited by calcitriol [cell]; PMID 26562171, 28944831)
- REN [cell] => REN [extracellular region] (transport; PMID 32333398)
- ACE [cell] => ACE {active} [cell] (inhibited by Lisinopril [extracellular region]; PMID 2550696)
- angiotensin 1-12 [cell] => angiotensin I [cell] (catalysed by ACE [cell]; PMID 22490446)
- ACE [cell] => ACE {active} [cell] (modulated by ABO blood group system [extracellular region]; PMID 24803075, 32343152, 20066004, 23937567)
- angiotensin 1-12 [cell] => angiotensin 1-4 [cell] (catalysed by MME [cell]; PMID 22490446)
- angiotensin 1-12 [cell] => angiotensin 1-7 [cell] (catalysed by MME [cell]; PMID 22490446)
- angiotensin 1-12 [cell] => angiotensin II [cell] (catalysed by CMA1 [cell]; PMID 22180785, 27465904)
- ENPEP [cell] => ENPEP {active} [cell] (inhibited by QGC001 [extracellular region]; PMID 22710644)
- AGTR2 [cell] => AGTR2 {active} [cell] (stimulated by CGP42112A [extracellular region]; PMID 25014541)
- AGTR1 [cell] => AGTR1 {active} [cell] (inhibited by Losartan [extracellular region]; PMID 24530803)

Genes: ACE2, AGTR1, MAS1, AGT, REN, MME, ADAM17, PRCP, THOP1, ENPEP, ANPEP, MRGPRD, PREP, CMA1, AGTR2, TMPRSS2, CTSD, CTSG, KLK1, LNPEP, ACE

Small molecules and drugs: angiotensin I, angiotensin II, angiotensin 1-5, Camostat mesilate, alamandine, angiotensin A, angiotensin III, angiotensin IV, Lisinopril, CGP42112A, angiotensin 1-12, androgen, angiotensin 1-4, AR234960, angiotensin 3-7, Losartan, QGC001, ethynylestradiol, angiotensin 1-9, angiotensin 1-7, aldosterone, estradiol, calcitriol

Outcomes and processes: aging, inflammatory response, oxidative stress, vasoconstriction, viral replication cycle, SARS-CoV-2 infection, pulmonary edema, fibrosis, thrombosis, neurodegeneration, ABO blood group system, cognition, hypertension, Diabetes mellitus, type II, platelet aggregation, sex, male